Organism: Bos taurus
Type: enzyme
General function: Involved in calcium ion binding

## Associated metabolites
Sucrose; Calcium; Manganese

## Pathways
Protein glycosylation; Protein modification

Protein: GALNT4 protein (gene GALNT4, UniProt A7YY74, BMDBP01920)